Pathway figure: Cartoon of estrogen regulation of breast cancer cell metabolism
Paper: Estrogen Modulates Metabolic Pathway Adaptation to Available Glucose in Breast Cancer Cells. Fiona O'Mahony, et al. Mol Endocrinol. 2012 Dec;26(12):2058-2070. PMC3517720, F10

Caption: Cartoon of estrogen regulation of breast cancer cell metabolism. In HG conditions, E2 activates AKT to enhance glycolysis while suppressing the mitochondrial metabolic pathways (TCA cycle and oxphos). Under LG conditions, E2 stimulates PDH activity via AMPK phosphorylation of serine 19 and inhibition of the activity of PDK 4 that inactivates PDH. This involves both ERα and ERβ. As a result, pyruvate is metabolized to acetyl coenzyme A, leading to the activation of the TCA cycle and oxphos. In this way, estrogen rescues the loss of viability of the breast cancer cells that results from decreased glycolysis due to low glucose substrate.
